MNXR137114: Urocanate transport via proton symport

Reaction: PMF [side 1] + trans-urocanate [side 1] = PMF [side 2] + trans-urocanate [side 2]
Mass and charge balanced. Transport between compartments.

The same reaction in each source database:
- ModelSEED rxn12604 (Urocanate transport via proton symport): H+ [outside] + Urocanate [outside] = H+ [inside] + Urocanate [inside]
